Condensin I  (Condensin I)
Signalling relations curated in SPIKE. Organism: Homo sapiens.

Complex with members: SMC2, SMC4, NCAPG, NCAPD2, NCAPH